7,9,12-Octaketide intermediate 1 (cpd19592) in ModelSEED biochemistry

formula C16H16O8RS, charge -1; SMILES *SC(=O)CC(=O)CC(=O)CC1(O)CC(=O)[CH-]C(=O)C1C(=O)CC(C)=O

KEGG C18327

Formed in:
- 3,5,7,9,11,13,15-Heptaoxo-hexadecanoyl-[acp] <=> H+ + 7,9,12-Octaketide intermediate 1 (rxn16119)
Consumed in:
- NADPH + 2 H+ + 7,9,12-Octaketide intermediate 1 <=> NADP + 7,9,12-Octaketide intermediate 2 (rxn16122, EC 1.1.1.-)